An enzyme

## Reaction
(1) S-adenosyl-L-methionine + cytosine32 in tRNAThr = S-adenosyl-L-homocysteine + N3-methylcytosine32 in tRNAThr
(2) S-adenosyl-L-methionine + cytosine32 in tRNASer = S-adenosyl-L-homocysteine + N3-methylcytosine32 in tRNASer

## Substrates
S-adenosyl-L-methionine; cytosine32 in tRNAThr; cytosine32 in tRNASer

## Products
S-adenosyl-L-homocysteine; N3-methylcytosine32 in tRNAThr; N3-methylcytosine32 in tRNASer

The enzyme described above: tRNAThr (cytosine32-N3)-methyltransferase
EC 2.1.1.268
Class: Transferases > Transferring one-carbon groups > Methyltransferases
Systematic name: S-adenosyl-L-methionine:tRNAThr (cytosine32-N3)-methyltransferase
Also called: ABP140; Trm140p

## Comment
The enzyme from Saccharomyces cerevisiae specifically methylates cytosine32 in tRNAThr and in tRNASer.

## Orthologs
tRNAThr (cytosine32-N3)-methyltransferase (ABP140, K17053): budding yeast ABP140

## History
EC 2.1.1.268 created 2013

## References
Noma A et al. Actin-binding protein ABP140 is a methyltransferase for 3-methylcytidine at position 32 of tRNAs in Saccharomyces cerevisiae. RNA 17:1111-9 (2011) PMID:21518805
D'Silva S et al. A domain of the actin binding protein Abp140 is the yeast methyltransferase responsible for 3-methylcytidine modification in the tRNA anti-codon loop. RNA 17:1100-10 (2011) PMID:21518804
